# Patisiran (USAN/INN)
KEGG drug D11116

## Properties
* Formula: C412H520N148O290P40
* Exact mass: 13417.9997
* Mol weight: 13424.31
* Type: RNA interference (RNAi) drug

## Efficacy
* Gene expression regulator

## Targets
* TTR (mRNA)

## Pathways of the targets
* Thyroid hormone synthesis (hsa04918)

## Classification
* Anatomical Therapeutic Chemical (ATC) classification > N NERVOUS SYSTEM > N07 OTHER NERVOUS SYSTEM DRUGS > N07X OTHER NERVOUS SYSTEM DRUGS > N07XX Other nervous system drugs > N07XX12 Patisiran
* Target-based classification of drugs > Transporters > Other transporters > Others > TTR

## Comment
* Treatment of hereditary ATTR amyloidosis
* ATC code: N07XX12
* Chemical structure group: DG02955
* Product (DG02955): D10794<JP/US>

## Cross-references
* CAS: 1420706-45-1
* PubChem: 376219040
